Kinetic measurements of one enzymatic reaction
Rattus norvegicus: aromatic-L-amino-acid decarboxylase (EC 4.1.1.28), Ddc (P14173). Source: Rat liver aromatic L-amino acid decarboxylase: spectroscopic and kinetic analysis of the coenzyme and reaction intermediates (PMID 8422386).
  forward direction; tissue liver

Reaction: AADC + L-Dopa methyl ester <-> Enzyme-ligand complex (SABIO-RK)